Intracellular source/sink in Plasmodium berghei
Subsystem of iAM_Pb448, a genome-scale metabolic model of Plasmodium berghei. It holds 2 reactions.
The model file names no subsystems; reactions are grouped by the subsystem or pathway that their identifiers have in BiGG, VMH, KEGG or MetaCyc, so a group may be only a fragment of its pathway.

Boundary reactions, cytosol, both ways: 1-deoxy-D-xylulose 5-phosphate.

Boundary reactions, chloroplast, both ways: Acetyl-CoA.